One subsystem of Nogales2020 - Genome-scale metabolic network of Pseudomonas putida (iJN1462) (BioModels BIOMD0000001093), a genome-scale metabolic model of Pseudomonas putida: 13 reactions and 6 genes.
The model assigns no subsystems; reactions are grouped by the KEGG pathway of their KEGG reaction, so a group may be only a fragment of its pathway.

1. 3-hydroxyacyl-CoA dehydratase (3-hydroxyoctanoyl-CoA), EC 4.2.1.17, 4.2.1.74
   (S)-3-Hydroxyoctanoyl-CoA <-> H2O + Trans-Oct-2-enoyl-CoA  (cytosol)
   Genes: fadB [PP_2136] or PP_2217 or PP_2047

2. 3-hydroxyacyl-CoA dehydratase (3-hydroxydecanoyl-CoA), EC 4.2.1.17, 4.2.1.74
   (S)-3-Hydroxydecanoyl-CoA <-> Trans-Dec-2-enoyl-CoA + H2O  (cytosol)
   Genes: fadB [PP_2136] or PP_2217 or PP_2047

3. 3-hydroxyacyl-CoA dehydratase (3-hydroxydodecanoyl-CoA), EC 4.2.1.17, 4.2.1.74
   (S)-3-Hydroxydodecanoyl-CoA <-> Trans-Dodec-2-enoyl-CoA + H2O  (cytosol)
   Genes: PP_2217 or fadB [PP_2136] or PP_2047

4. 3-hydroxyacyl-CoA dehydratase (3-hydroxytetradecanoyl-CoA), EC 4.2.1.17, 4.2.1.74
   (S)-3-Hydroxytetradecanoyl-CoA <-> H2O + Trans-Tetradec-2-enoyl-CoA  (cytosol)
   Genes: PP_2217 or fadB [PP_2136] or PP_2047

5. 3-hydroxyacyl-CoA dehydratase (3-hydroxyhexadecanoyl-CoA), EC 4.2.1.17, 4.2.1.74
   (S)-3-Hydroxyhexadecanoyl-CoA <-> H2O + Trans-Hexadec-2-enoyl-CoA  (cytosol)
   Genes: PP_2217 or fadB [PP_2136]

6. Fatty-acid-CoA thioesterase (hexadecanoate), EC 3.1.2.22, 3.1.2.2
   H2O + Palmitoyl-CoA (n-C16:0CoA) -> CoA + H+ + Hexadecanoate (n-C16:0)  (cytosol)
   Genes: estP [PP_0418] or tesB [PP_4762]

7. 3-hydroxyacyl-CoA dehydrogenase (3-oxohexanoyl-CoA), EC 1.1.1.35, 1.1.1.211
   (S)-3-Hydroxyhexanoyl-CoA + NAD+ -> 3-Oxohexanoyl-CoA + H+ + NADH  (cytosol)
   Genes: fadB [PP_2136] or fadBA [PP_2214]

8. 3-hydroxyacyl-CoA dehydrogenase (3-oxooctanoyl-CoA), EC 1.1.1.35, 1.1.1.211
   (S)-3-Hydroxyoctanoyl-CoA + NAD+ -> 3-Oxooctanoyl-CoA + H+ + NADH  (cytosol)
   Genes: fadB [PP_2136] or fadBA [PP_2214]

9. 3-hydroxyacyl-CoA dehydrogenase (3-oxodecanoyl-CoA), EC 1.1.1.35, 1.1.1.211
   (S)-3-Hydroxydecanoyl-CoA + NAD+ -> 3-Oxodecanoyl-CoA + H+ + NADH  (cytosol)
   Genes: fadB [PP_2136] or fadBA [PP_2214]

10. 3-hydroxyacyl-CoA dehydrogenase (3-oxododecanoyl-CoA), EC 1.1.1.35, 1.1.1.211
   (S)-3-Hydroxydodecanoyl-CoA + NAD+ -> 3-Oxododecanoyl-CoA + H+ + NADH  (cytosol)
   Genes: fadB [PP_2136] or fadBA [PP_2214]

11. 3-hydroxyacyl-CoA dehydrogenase (3-oxotetradecanoyl-CoA), EC 1.1.1.35, 1.1.1.211
   (S)-3-Hydroxytetradecanoyl-CoA + NAD+ -> 3-Oxotetradecanoyl-CoA + H+ + NADH  (cytosol)
   Genes: fadB [PP_2136] or fadBA [PP_2214]

12. 3-hydroxyacyl-CoA dehydrogenase (3-oxohexadecanoyl-CoA), EC 1.1.1.35, 1.1.1.211
   (S)-3-Hydroxyhexadecanoyl-CoA + NAD+ -> 3-Oxohexadecanoyl-CoA + H+ + NADH  (cytosol)
   Genes: fadB [PP_2136] or fadBA [PP_2214]

13. 3-hydroxyacyl-CoA dehydratase (3-hydroxyhexanoyl-CoA), EC 4.2.1.17, 4.2.1.74
   (S)-3-Hydroxyhexanoyl-CoA <-> H2O + Trans-Hex-2-enoyl-CoA  (cytosol)
   Genes: PP_2217 or fadB [PP_2136] or PP_2047

Subsystem: Fatty acid elongation